GTPBP3 (GTP binding protein 3 (mitochondrial))
Signalling relations curated in SPIKE. Organism: Homo sapiens.

Interacts with: PSMD6 (IP) [PMID 17353931]; NDRG1 (IP) [PMID 17220478]; RIBC2 (IP) [PMID 16189514, 16713569]; DCAF8 (IP) [PMID 16189514, 16713569]; IKBKE (IP) [PMID 17353931]; PRPF3 (IP) [PMID 16189514, 16713569]; GTPBP3 (Y2H) [PMID 16189514]; GTPBP3 (Y2H) [PMID 16189514]; CIC (IP) [PMID 16713569]; PSMC4 (IP) [PMID 17353931]; PSMD5 (Y2H) [PMID 16189514]; SOS2 (IP) [PMID 16713569]; PAAF1 (IP) [PMID 17353931]; TRAF6 [PMID 14743216]; PARP11 (IP) [PMID 16189514, 16713569]; BLOC1S2 (IP) [PMID 16713569]; SINHCAF (IP) [PMID 16189514, 16713569]; MPG (IP) [PMID 17353931]